Decreased testosterone by the fetal Leydig cells, Increased corticosterone
Key event 653, AOP-Wiki

Level of organisation: Cellular
Cell type: Leydig cell
Component: object corticosterone (CHEBI:16827), action increased

Part of:
- Modulation of Adult Leydig Cell Function Subsequent Glucocorticoid Activation in the Fetal Testis (AOP 66, as molecular initiating event)